Relations of Homo sapiens PWRN1 in Comparative Toxicogenomics Database, through Pathway Commons
Gene-to-gene relations here were derived automatically, often by joining two papers through a shared chemical. They need not mean that one gene acts on the other.

PWRN1 has its expression controlled by NOG [PMID 27188386].
PWRN1 is affected by dorsomorphin [PMID 27188386]; permethrin [PMID 37047231]; propofol [PMID 35238236]; trichostatin A [PMID 24935251]; valproic acid [PMID 23179753, 26272509, 27188386]; vorinostat [PMID 27188386].